IL-6 Inhibits Starvation-induced Autophagy via the STAT3/Bcl-2 Signaling Pathway
IL-6 Inhibits Starvation-induced Autophagy via the STAT3/Bcl-2 Signaling Pathway. Beibei Qin, et al. Sci Rep. 2015;5:15701. PMC4637890, F6

. A schematic model showing the relationship between IL-6 and autophagy.

Candidate Homo sapiens genes, from OCR of the figure and alias matching: STAT3, MTOR, ATG14, ATG13
